DDX5 (DEAD (Asp-Glu-Ala-Asp) box polypeptide 5)
Signalling relations curated in SPIKE. Organism: Homo sapiens.

- Member of: Drosha (large) (complex); DEAD (family)
- Upstream: EP300 activates (+) DDX5 by acetylation [Mooney 2010, PMID 20663877]
- Upstream: ATM regulates (effect not stated) DDX5 by phosphorylation. Shelly
- Downstream: DDX5 activates (+) the regulation of CDKN1A by TP53 by transcription regulation, acting on TP53 [Bates 2005, PMID 15660129]
- Downstream: DDX5 activates (+) HDAC1 by physical interaction [Wilson 2004, PMID 15298701]
- Interacts with: MAP3K7 (Y2H) [PMID 14743216, 17145710]; ARF6 (Y2H) [PMID 17145710]; STAT3 [PMID 11585385]; RAB5IF (Y2H) [PMID 17145710, 17353931]; AIRE (IP) [PMID 20085707]; SNCG (Y2H) [PMID 17145710, 17353931]; SMARCA2 (IP) [PMID 16341228]; TOB1 [PMID 18377426]; STUB1 (Y2H) [PMID 16169070]; PAG1 [PMID 12496368]; DDX17 (IP) [PMID 10837141, 12595555]; GSK3B (Y2H) [PMID 17145710]; GRB2 (Y2H) [PMID 7537265, 17145710]; TRAF1 (Y2H) [PMID 14743216, 17145710]; TP53 [PMID 19626115, 20876186]; RIPK3 (Y2H) [PMID 14743216, 17145710]; GSTK1 (Y2H) [PMID 17145710, 17353931]; TNS3 (IP) [PMID 15660129, 19732724]; VHL (Y2H) [PMID 17145710]; YWHAG (Y2H) [PMID 17145710]; CBL [PMID 9045636]; AHSA1 [PMID 7537265]; NDRG1 (Y2H) [PMID 17145710, 17220478]; ACTB (Y2H) [PMID 17145710]; PLCG1 [PMID 7537265]
- Interacts with: PIK3R4 [PMID 7537265]; IKBKE (Y2H) [PMID 17145710, 17353931]; SF3A2 [PMID 17332742]; ESR2 [PMID 11250900]; ESR1 [PMID 12738788]; SLK [PMID 9045636]; NCOA1 [PMID 7537265]; RASA1 [PMID 7537265]; STK24 (Y2H) [PMID 17145710, 17353931]; TUBB (Y2H) [PMID 16169070]; PHLDA3 (Y2H) [PMID 17145710, 17353931]; PTPN6 [PMID 9045636]; MAP3K14 (Y2H) [PMID 14743216, 17145710]; SMAD3 [PMID 15464984]; MAP4K4 [PMID 14743216]; MPRIP [PMID 14743216]; EMG1 (Y2H) [PMID 16169070]